A compound

## Properties
- Formula: C20H30O8
- Exact mass: 398.1941
- Mol weight: 398.45

## Classification
- Phytochemical compounds > Others > Others > Others
- Natural toxins > Phytotoxins > Others > Others

This compound is Ptaquiloside.
KEGG compound C19515
Also called: Braxin C

## Cross-references
- CAS: 87625-62-5
- PubChem: 124490187
- KNApSAcK: C00021448
